SDCCAG8: innate immunity interactions
Curated in InnateDB. Organism: Homo sapiens.

TSC1 physically interacts with SDCCAG8 (physical interaction). two hybrid, PMID 17355907